Caption: Plausible reaction pathway of Rh(III) catalysis for azaindole synthesis [].
Paper: Metal-Catalyzed Cross-Coupling Reactions on Azaindole Synthesis and Functionalization. A. Sofia Santos, et al. Molecules. 2018 Oct;23(10):2673. PMC6222529, S22
Pathway figure: Plausible reaction pathway of Rh(III) catalysis for azaindole synthesis
